Compound: D-Tagatose
KEGG compound C00795
Also called: lyxo-Hexulose

## Properties
* Formula: C6H12O6
* Exact mass: 180.0634
* Mol weight: 180.16

## Reactions
* ATP + D-Tagatose <=> ADP + D-Tagatose 6-phosphate (R02927, EC 2.7.1.101)
* Galactitol + NAD+ <=> D-Tagatose + NADH + H+ (R02928, EC 1.1.1.16)
* D-Tagatose <=> D-Sorbose (R10818, EC 5.1.3.31)
* D-Altritol + NAD+ <=> D-Tagatose + NADH + H+ (R11638, EC 1.1.1.407)
* D-Galactose <=> D-Tagatose (R13545, EC 5.3.1.4)

## Pathways
* Galactose metabolism (map00052)
* Metabolic pathways (map01100)

## Classification
* Compounds with biological roles > Carbohydrates > Monosaccharides > Ketoses

## Cross-references
* CAS: 87-81-0
* PubChem: 4053
* ChEBI: 4249
* PDB-CCD: T6T[PDBj]
* J-GLOBAL: J9.874D
